Left side:
- sulfate (outside): CHEBI:16189; formula O4S, charge -2; SMILES O=S(=O)([O-])[O-]
- 2 x chloride (inside): CHEBI:17996; formula Cl, charge -1; SMILES [Cl-]
Right side:
- sulfate (inside): CHEBI:16189; formula O4S, charge -2; SMILES O=S(=O)([O-])[O-]
- 2 x chloride (outside): CHEBI:17996; formula Cl, charge -1; SMILES [Cl-]
Reaction SMILES (left to right): O=S(=O)([O-])[O-].[Cl-].[Cl-]>>O=S(=O)([O-])[O-].[Cl-].[Cl-]
Status: approved, transport across a membrane, chemically balanced.

Enzymes curated in Swiss-Prot (7 proteins, 7 organisms):
- Homo sapiens (Human): SLC26A2, Sulfate transporter (P50443; experimental; PMID:20219950)
- Mus musculus (Mouse): Slc26a2, Sulfate transporter (Q62273; experimental; PMID:20219950, PMID:22190686, PMID:24302720)
- Bos taurus (Bovine): SLC26A2, Sulfate transporter (Q9BEG8; by similarity)
- Bubalus bubalis (Domestic water buffalo): SLC26A2, Sulfate transporter (Q69DJ1; by similarity)
- Equus caballus (Horse): SLC26A2, Sulfate transporter (Q65AC2; by similarity)
- Ovis aries (Sheep): SLC26A2, Sulfate transporter (Q9GJY3; by similarity)
- Rattus norvegicus (Rat): Slc26a2, Sulfate transporter (O70531; by similarity)

Literature: PMID:22190686, PMID:20219950

These participants make up RHEA:75091: sulfate(out) + 2 chloride(in) = sulfate(in) + 2 chloride(out)
